Effect of miR-34a in regulating steatosis by targeting PPARA expression in nonalcoholic fatty liver disease
Effect of miR-34a in regulating steatosis by targeting PPARα expression in nonalcoholic fatty liver disease. Jiexia Ding, et al. Sci Rep. 2015;5:13729. PMC4557122, F6

First, miR-34a inhibitor treatment increased the expression of PPARα and SIRT1, then PPARα and SIRT1 activated the AMPK pathway. PPARα and pAMPKα1 increased fat oxidation and improve the steatosis finally.

Text mining of the figure suggests these Homo sapiens genes: PPARA, SIRT1, PPARD, PPARG, CD36
